EGF receptor signaling pathway

Organism: multiple species (generic pathway)
Source: PANTHER Pathway P00018

EGFR belongs to the human epidermal receptor (HER) family of receptor tyrosine kinases, which consists of four closely related receptors (EGFR (HER1, erbB1), HER2 (neu, erbB2), HER3 (erbB3), and HER4 (erbB4)) that mediate cellular signaling pathways involved in growth and proliferation in response to the binding of a variety of growth factor ligands. There are currently six known endogenous ligands for EGFR: EGF, transforming growth factor- (TGF-), amphiregulin, betacellulin, heparin-binding EGF (HB-EGF), and epiregulin.Upon ligand binding, the EGFR forms homo- or heterodimeric complexes (usually with HER2), which leads to activation of the receptor tyrosine kinase, via autophosphorylation.
Medline=12813928
Medline=14527402
Medline=14561424
Medline=14766123
PMID: 12813928
PMID: 14527402
PMID: 14561424
PMID: 14766123

Outcomes:
- Mitogenesis Differentiation: activated by: ERK1-2 {active}
- Survival Apoptosis cell migration: activated by: JNK1-3 {active}
- Survival Apoptosis cell migration: activated by: p38 {active}
- Transcription cell cycle progression: activated by: Complex (EGFR/PLC_gamma/ STAT/PI3K/ SHC/Gab/ Grb2/SOS/ GAP)

Steps (the source gives no order; links and order are inferred where one step's product is used by another):

Reaction 1: State transition
Inputs: EGFR
Outputs: 2 EGFR {active}
Compartment: cytosol
Regulated by: EGF
Where:
  EGFR: family of Homo sapiens ERBB2, ERBB3, ERBB4, EGFR; Bos taurus ERBB2, ERBB3; Canis lupus familiaris ERBB2; Drosophila melanogaster Egfr; Gallus gallus ERBB4; Macaca mulatta ERBB4, EGFR, ERBB3; Monodelphis domestica ERBB4; Mus musculus Erbb3, Erbb4, Erbb2, Egfr; Ornithorhynchus anatinus ERBB4; Pan troglodytes EGFR, ERBB4, ERBB2; Rattus norvegicus Erbb2, Erbb3, Erbb4, Egfr
  EGFR {active} (as a complex) = complex of EGFR {active}
  EGF: family of Homo sapiens AREG, HBEGF, EGF, TGFA, NRG2, NRG1, EREG, BTC, NRG3; Bos taurus HBEGF; Equus caballus EGF; Gallus gallus HBEGF; Macaca mulatta EGF, NRG3, AREG; Mus musculus Nrg2, Tgfa, Hbegf, Nrg3, Ereg, Areg, Btc, Nrg1; Pan troglodytes BTC, HBEGF, EGF, NRG3, EREG; Rattus norvegicus Nrg1, Hbegf, Areg, Ereg, Nrg2, Tgfa, Btc, Egf
Followed by: step 3, step 8, step 13

Reaction 2: State transition
Inputs: EGFR
Outputs: 2 EGFR {active}
Compartment: cytosol
Regulated by: EGF
Followed by: step 3, step 8, step 13

Reaction 3: Transcription
Product: SPRY (RNA)
Template: SPRY (DNA)
Compartment: cytosol
Regulated by: EGFR {active}
Where:
  SPRY (DNA): genes of PANTHER subfamilies PTHR12365:SF10, PTHR12365:SF6, PTHR12365:SF7, PTHR12365:SF8
Followed by: step 4

Reaction 4: Translation
Product: Spry
Template: SPRY (RNA)
Compartment: cytosol
Where:
  Spry: family of Homo sapiens SPRY3, SPRY2, SPRY4, SPRY1; Bos taurus SPRY3, SPRY1, SPRY4; Canis lupus familiaris SPRY4, SPRY2; Danio rerio spry2, spry4; Drosophila melanogaster sty; Gallus gallus SPRY2; Macaca mulatta SPRY4, SPRY3, SPRY1; Mus musculus Spry1, Spry2, Spry4; Pan troglodytes SPRY1, SPRY2, SPRY4; Rattus norvegicus Spry4, Spry2, Spry1
Followed by: step 5

Reaction 5: State transition
Inputs: EGFR
Outputs: EGFR
Compartment: cytosol
Enzyme or catalyst: c-Cbl
Inhibited by: Spry
Where:
  c-Cbl: family of Homo sapiens CBL, CBLC, CBLB; Bos taurus CBL, CBLB; Caenorhabditis elegans sli-1; Canis lupus familiaris CBLB, CBL; Danio rerio cbl; Drosophila melanogaster Cbl; Macaca mulatta CBLB, CBL; Mus musculus Cbl, Cblc, Cblb; Pan troglodytes CBLB, CBL; Rattus norvegicus Cblb, Cbl
Followed by: step 6

Reaction 6: State transition
Inputs: EGFR
Outputs: (degraded)
Compartment: cytosol

Reaction 7: Heterodimer association
Inputs: SOS + Grb2
Outputs: Complex (Grb2/SOS)
Compartment: cytosol
Where:
  SOS: family of Homo sapiens SOS1, SOS2; Bos taurus SOS1; Canis lupus familiaris SOS2, SOS1; Dictyostelium discoideum gefA, gefY, gefB, gefK, gefP, gefE; Drosophila melanogaster Sos; Macaca mulatta SOS2; Monodelphis domestica SOS2, A0A5F8GMH3; Mus musculus Sos2, Sos1; Neurospora crassa OR74A NCU06500; Ornithorhynchus anatinus SOS2, SOS1; Pan troglodytes SOS2, SOS1; Rattus norvegicus Sos1, Sos2
  Grb2: family of Homo sapiens GRAP; Caenorhabditis briggsae A0AAE9FGQ9; Caenorhabditis elegans sem-5; Danio rerio grb2b, grb2a; Drosophila melanogaster drk; Mus musculus Grb2; Rattus norvegicus Grap
  Complex (Grb2/SOS) = complex of Grb2, SOS
Followed by: step 8, step 13

Reaction 8: Heterodimer association
Inputs: Gab + SHC + GAP {active} + PLCgamma {active} + PI3K + STAT {active} + 2 EGFR {active} + Complex (Grb2/SOS)
Outputs: Complex (EGFR/PLC_gamma/ STAT/PI3K/ SHC/Gab/ Grb2/SOS/ GAP)
Compartment: cytosol
Where:
  Gab: family of Homo sapiens PHLDB2, GAB3, GAB2, GAB1; Bos taurus GAB1, PHLDB2, GAB2; Canis lupus familiaris GAB1; Drosophila melanogaster dos; Macaca mulatta GAB3, GAB1, GAB2, PHLDB2; Mus musculus Gab2, Gab3, Phldb2, Gab1; Pan troglodytes PHLDB2, GAB2, GAB1, GAB3; Rattus norvegicus Gab1, Phldb2, Gab2; Xenopus tropicalis gab1
  SHC: family of Homo sapiens SHC2, SHC3, SHC1; Anopheles gambiae AGAP011463; Bos taurus SHC1; Drosophila melanogaster Shc; Macaca mulatta SHC1; Mus musculus Shc1, Shc3, Shc2; Pan troglodytes SHC3, SHC1; Rattus norvegicus Shc1, Shc3, Shc2
  GAP: family of Homo sapiens DAB2IP, NF1, RASA2, RASAL2, RASA1, RASA4B, RASA4; Anopheles gambiae 1273239; Bos taurus RASA1, RASA2, RASA4B; Canis lupus familiaris NF1, RASA2; Dictyostelium discoideum DDB_G0274211; Drosophila melanogaster vap, RasGAP1, Nf1; Gallus gallus SYNGAP1; Macaca mulatta RASA2, RASA1, DAB2IP, NF1; Mus musculus Rasal1, Nf1, Rasa1, Dab2ip; Neurospora crassa OR74A NCU01642; Ornithorhynchus anatinus RASA1; Pan troglodytes DAB2IP, NF1, LOC742087, RASA1, RASA2; Rattus norvegicus Dab2ip, Rasal2, Rasa1, Nf1
  PLCgamma: family of Homo sapiens PLCG1, PLCG2; Bos taurus PLCG1, PLCG2; Caenorhabditis briggsae A0AAE9J6A1; Caenorhabditis elegans plc-3; Canis lupus familiaris PLCG1, PLCG2; Danio rerio plcg1; Dictyostelium discoideum plc; Drosophila melanogaster sl; Macaca mulatta PLCG2, PLCG1; Monodelphis domestica PLCG2, PLCG1; Mus musculus Plcg2, Plcg1; Pan troglodytes PLCG1, PLCG2; Rattus norvegicus Plcg1; Schizosaccharomyces pombe 972h- plc1
  PI3K: family of Homo sapiens PIK3CG, PIK3C2B, PIK3C3, PIK3R5, PIK3CD, PIK3CA, PIK3CB, PIK3C2A; Anopheles gambiae AGAP011036, AGAP010273; Arabidopsis thaliana VPS34; Bos taurus PIK3C2B, PIK3CB, PIK3CD, PIK3C3, PIK3CA; Caenorhabditis elegans age-1, piki-1, smg-1, vps-34; Canis lupus familiaris PIK3R5, PIK3C3, PIK3CA, PIK3CB, PIK3CG; Danio rerio pik3cd; Dictyostelium discoideum pikA, pikE, pikB, pikC; Drosophila melanogaster Pi3K68D, Pi3K92E; Gallus gallus PIK3R5, PIK3CA; Macaca mulatta PIK3CG, PIK3CD, PIK3R5, PIK3CA, PIK3CB, PIK3R6, PIK3C2A, PIK3C3; Monodelphis domestica PIK3C3, PIK3C2B, PIK3CA, A0A5F8GWH0; Mus musculus Pik3cg, Pik3c3, Pik3c2b, Pik3cb, Pik3ca, Pik3c2g, Pik3r5, Pik3cd, Pik3c2a, Pik3r6; Neurospora crassa OR74A NCU00656; Ornithorhynchus anatinus PIK3C3, PIK3CB, PIK3CA; Pan troglodytes PIK3CA, PIK3C3, PIK3C2A, PIK3CG, PIK3R5, PIK3CB; Rattus norvegicus Pik3cb, Pik3r5, Pik3c2a, Pik3c2g, Pik3r6, Pik3c2b, Pik3c3, Pik3cg, Pik3ca, Pik3cd; Saccharomyces cerevisiae S288C VPS34; Schizosaccharomyces pombe 972h- pik3; Trypanosoma brucei brucei TREU927 TB927.1.1930; Xenopus tropicalis pik3ca
  STAT: family of Homo sapiens STAT5A, STAT5B, STAT3, STAT6, STAT1, STAT4, STAT2; Bos taurus STAT5A, STAT5B, STAT3, STAT6; Caenorhabditis elegans sta-1; Canis lupus familiaris STAT5B, STAT6, STAT5A, STAT3; Danio rerio stat1a, stat5a, stat3; Drosophila melanogaster Stat92E; Gallus gallus STAT3; Macaca mulatta STAT2, STAT6, STAT3, STAT5A, STAT1, STAT4; Monodelphis domestica F7BYN4, STAT4, LOC100012174, LOC100011470; Mus musculus Stat2, Stat4, Stat6, Stat3, Stat5a, Stat1, Stat5b; Pan troglodytes STAT3, STAT6, STAT1, STAT2, STAT5A; Rattus norvegicus Stat5b, Stat3
  Complex (EGFR/PLC_gamma/ STAT/PI3K/ SHC/Gab/ Grb2/SOS/ GAP) = complex of SHC {active}, GAP {active}, PI3K, Grb2 {active}, Gab {active}, STAT {active}, 2 EGFR {active}, SOS {active}, PLCgamma {active}
Followed by: step 10, step 11, step 9, Transcription cell cycle progression

Reaction 9: State transition
Inputs: Ras + GDP
Outputs: GTP + Ras {active}
Compartment: cytosol
Enzyme or catalyst: Complex (EGFR/PLC_gamma/ STAT/PI3K/ SHC/Gab/ Grb2/SOS/ GAP)
Where:
  Ras: family of Homo sapiens HRAS, MRAS, RRAS2, RRAS, NRAS; Anopheles gambiae 1269341; Aspergillus nidulans FGSC A4 rasA; Bos taurus NRAS, KRAS, MRAS, RRAS; Caenorhabditis briggsae A0AAE9DC46, A0AAE9DLW6, A0AAE9AFB2; Caenorhabditis elegans let-60, ras-1, ras-2; Candida albicans SC5314 RAS1; Canis lupus familiaris RRAS, MRAS; Cryptococcus deneoformans JEC21 RAS1; Danio rerio nras, hrasa, kras, hrasb; Dictyostelium discoideum rasS, rasG, cpras1, rasD, rasC, rasB; Dictyostelium purpureum rasG, rasC, rasD, rasB, rasS; Drosophila melanogaster Ras85D, Ras64B; Gallus gallus HRAS, MRAS, NRAS; Macaca mulatta RRAS2, RRAS, HRAS; Monodelphis domestica MRAS, F7F5X1, KRAS, NRAS; Mus musculus Nras, Rras, Mras, Rras2, Hras; Nematostella vectensis NEMVEDRAFT_v1g247341; Neurospora crassa OR74A ras-2, ras-1; Pan troglodytes NRAS, HRAS, RRAS, RRAS2, MRAS; Rattus norvegicus Mras, Rras2, Nras, Rras; Saccharomyces cerevisiae S288C RAS2, RAS1; Schizosaccharomyces pombe 972h- ras1; Sclerotinia sclerotiorum 1980 UF-70 SS1G_13801; Xenopus tropicalis cltrn
Followed by: step 21, step 15

Reaction 10: State transition
Inputs: Akt
Outputs: Akt {active}
Compartment: cytosol
Enzyme or catalyst: Complex (EGFR/PLC_gamma/ STAT/PI3K/ SHC/Gab/ Grb2/SOS/ GAP)
Where:
  Akt: family of Homo sapiens AKT3, AKT1, AKT2; Anopheles gambiae 1269396; Bos taurus AKT2, AKT1, AKT3; Caenorhabditis elegans akt-2, akt-1; Canis lupus familiaris AKT3; Danio rerio akt2, akt3b; Drosophila melanogaster Akt; Gallus gallus AKT1; Macaca mulatta AKT3, AKT1; Monodelphis domestica AKT3, AKT1; Mus musculus Akt3, Akt2, Akt1; Pan troglodytes AKT2, AKT3; Rattus norvegicus Akt1, Akt2
Followed by: step 21

Reaction 11: State transition
Inputs: PKC
Outputs: PKC {active}
Compartment: cytosol
Enzyme or catalyst: Complex (EGFR/PLC_gamma/ STAT/PI3K/ SHC/Gab/ Grb2/SOS/ GAP)
Where:
  PKC: family of Homo sapiens PRKCH, PRKCI, PRKD1, PRKCG, PRKCB, PRKCD, PRKCQ, PRKD2, PRKCE, PRKCZ, PRKD3, PRKCA; Anopheles gambiae AGAP002748, AGAP012252; Bos taurus PRKCZ, PRKD3, PRKCG, PRKCQ, PRKCB, PRKCE, PRKCH, PRKD2, PRKD1; Caenorhabditis briggsae A0AAE9D595; Caenorhabditis elegans tpa-1, dkf-2, pkc-3, pkc-1; Candida albicans SC5314 PKC1; Canis lupus familiaris PRKCD, PRKCQ, PRKCZ, PRKCH, PRKD3; Danio rerio prkci; Drosophila melanogaster inaC, Pkc53E; Gallus gallus PRKD3, PRKCZ, PRKCI, PRKD1; Macaca mulatta PRKCA, PRKCE, PRKD1, PRKCB, PRKCG, PRKD3, PRKCQ; Monodelphis domestica A0A5F8GDI8, F6RA79, PRKD3; Mus musculus Prkcq, Prkd2, Prkce, Prkcd, Prkcb, Prkci, Prkcz, Prkca, Prkd3, Prkd1, Prkcg, Prkch; Neurospora crassa OR74A NCU06544; Pan troglodytes PRKCI, PRKCA, PRKD1, PRKCH, PRKCE, PRKCB, PRKD3; Rattus norvegicus Prkcq, Prkch, Prkd3, Prkcd, Prkcz, Prkci, Prkd2, Prkcg; Saccharomyces cerevisiae S288C PKC1; Schizosaccharomyces pombe 972h- pck2, pck1; Xenopus tropicalis prkcb
Followed by: step 12

Reaction 12: State transition
Inputs: RKIP {active}
Outputs: RKIP
Compartment: cytosol
Enzyme or catalyst: PKC {active}
Where:
  RKIP: family of Homo sapiens PEBP4, PEBP1; Anopheles gambiae 11176082, 3290548, 11175838, 1279876; Arabidopsis thaliana TFL1, TSF, CEN, FT; Bos taurus PEBP1; Caenorhabditis briggsae A0AAE9D660; Caenorhabditis elegans Y69E1A.5, F40A3.3; Danio rerio pebp1; Dictyostelium discoideum DDB_G0275583; Drosophila melanogaster a5, CG17919, CG7054, CG30060, Pebp1, CG6180, CG17917, CG10298; Macaca mulatta PEBP4, PEBP1; Mus musculus Pebp4, Pebp1, Pbp2; Neurospora crassa OR74A NCU01112; Oryza sativa Japonica Group RFT1, MFT2, Os12g0152000, Os11g0152500, HD3A; Pan troglodytes PEBP4, PEBP1; Rattus norvegicus Pebp1; Xenopus tropicalis ube3a

Reaction 13: Heterodimer association
Inputs: 2 EGFR {active} + Complex (Grb2/SOS)
Outputs: Complex (EGFR/Grb2/ SOS)
Compartment: cytosol
Where:
  Complex (EGFR/Grb2/ SOS) = complex of Grb2, SOS, 2 EGFR {active}
Followed by: step 14

Reaction 14: State transition
Inputs: Ras + GDP
Outputs: GTP + Ras {active}
Compartment: cytosol
Enzyme or catalyst: Complex (EGFR/Grb2/ SOS)
Followed by: step 21, step 15

Reaction 15: State transition
Inputs: Rac
Outputs: Rac {active}
Compartment: cytosol
Enzyme or catalyst: Ras {active}
Where:
  Rac: family of Homo sapiens RAC2, RAC1; Arabidopsis thaliana ARAC9, ARAC4, ARAC10, ARAC2, ARAC7, ARAC8; Bos taurus RAC2; Branchiostoma floridae LOC118428683; Caenorhabditis elegans ced-10, rac-2; Canis lupus familiaris RHOG2; Danio rerio rhogb, rac3a, rhoq, rac1a, rac3b, rhoj, rac1b, rhogc; Dictyostelium discoideum racG, racF2, rac1C, rac1B, rac1A, racB, racA, racC, racF1; Dictyostelium purpureum racC, rac1A, rac1B; Drosophila melanogaster Rac2, Rac1; Entamoeba histolytica HM-1:IMSS EHI_197840, RACC, RACG, RACA; Gallus gallus RAC1; Macaca mulatta A0A5F8A3D7; Monodelphis domestica RAC3; Mus musculus Rac2, Rac1; Oryza sativa Japonica Group RAC1, RAC5, RAC6, RAC7, RAC3; Physcomitrium patens LOC112289166; Rattus norvegicus Rac2, Rac1; Xenopus tropicalis rac1, rhog2
Followed by: step 16

Reaction 16: Known transition omitted
Inputs: MEKK1-5
Outputs: MEKK1-5 {active}
Compartment: cytosol
Enzyme or catalyst: Rac {active}
Where:
  MEKK1-5: family of Homo sapiens MAP3K4, MAP3K5, MAP3K2, MAP3K3; Arabidopsis thaliana ANP2, ANP3, MAPKKK3; Bos taurus MAP3K1, MAP3K3, MAP3K4, MAP3K2, MAP3K5; Caenorhabditis elegans mtk-1, nsy-1; Canis lupus familiaris MAP3K3, MAP3K4; Danio rerio ccm2; Dictyostelium discoideum mkkA; Drosophila melanogaster Ask1; Gallus gallus RCJMB04_4j19; Macaca mulatta MAP3K3, MAP3K2, MAP3K5, MAP3K4, MAP3K1; Monodelphis domestica F7AKA6, MAP3K3; Mus musculus Map3k1, Map3k2, Map3k4, Map3k5, Map3k3; Neurospora crassa OR74A mik-1, os-4; Pan troglodytes MAP3K3, MAP3K1, MAP3K5, MAP3K2; Rattus norvegicus Map3k4, Map3k1, Map3k3, Map3k2; Saccharomyces cerevisiae S288C STE11, SSK22, BCK1, SSK2; Schizosaccharomyces pombe 972h- wis4, win1, mkh1
Followed by: step 17, step 19

Reaction 17: State transition
Inputs: MKK4,7
Outputs: MKK4,7 {active}
Compartment: cytosol
Enzyme or catalyst: MEKK1-5 {active}
Where:
  MKK4,7: family of Homo sapiens MAP2K7, MAP2K4; Danio rerio map2k4a; Drosophila melanogaster Mkk4, hep; Macaca mulatta MAP2K4; Monodelphis domestica F7D0A6; Mus musculus Map2k4; Pan troglodytes MAP2K7, MAP2K4; Rattus norvegicus Map2k7
Followed by: step 18

Reaction 18: State transition
Inputs: JNK1-3
Outputs: JNK1-3 {active}
Compartment: cytosol
Enzyme or catalyst: MKK4,7 {active}
Where:
  JNK1-3: family of Homo sapiens MAPK8, MAPK9, MAPK10; Bos taurus MAPK10; Caenorhabditis briggsae A0AAE9EUM1; Caenorhabditis elegans jnk-1, kgb-1, kgb-2; Canis lupus familiaris MAPK9, MAPK10; Danio rerio mapk10; Drosophila melanogaster bsk; Gallus gallus MAPK8, MAPK10, MAPK9; Macaca mulatta MAPK8, MAPK10; Monodelphis domestica MAPK9; Mus musculus Mapk8, Mapk10, Mapk9; Ornithorhynchus anatinus MAPK9; Pan troglodytes MAPK8, MAPK9; Rattus norvegicus Mapk10, Mapk9
Followed by: Survival Apoptosis cell migration

Reaction 19: State transition
Inputs: MKK3,6
Outputs: MKK3,6 {active}
Compartment: cytosol
Enzyme or catalyst: MEKK1-5 {active}
Where:
  MKK3,6: family of Homo sapiens MAP2K6, MAP2K3; Anopheles gambiae 1271952; Bos taurus MAP2K6; Canis lupus familiaris MAP2K6; Macaca mulatta MAP2K6; Monodelphis domestica MAP2K6; Mus musculus Map2k3, Map2k6; Ornithorhynchus anatinus MAP2K3; Pan troglodytes MAP2K6; Rattus norvegicus Map2k6, Map2k3
Followed by: step 20

Reaction 20: State transition
Inputs: p38
Outputs: p38 {active}
Compartment: cytosol
Enzyme or catalyst: MKK3,6 {active}
Where:
  p38: family of Homo sapiens MAPK13, MAPK14, MAPK12, MAPK11; Bos taurus MAPK14, MAPK13; Caenorhabditis elegans pmk-2, pmk-1; Canis lupus familiaris MAPK14, MAPK12, MAPK13; Danio rerio mapk14a, mapk12a, mapk14b; Drosophila melanogaster p38a, p38b; Macaca mulatta MAPK12, MAPK14, MAPK11; Monodelphis domestica MAPK13, MAPK14; Mus musculus Mapk13, Mapk11, Mapk12, Mapk14; Neurospora crassa OR74A hog-1; Pan troglodytes MAPK13, MAPK14; Rattus norvegicus Mapk11, Mapk14, Mapk12, Mapk13; Saccharomyces cerevisiae S288C HOG1; Schizosaccharomyces pombe 972h- sty1
Followed by: Survival Apoptosis cell migration

Reaction 21: State transition
Inputs: Raf-1
Outputs: Raf-1 {active}
Compartment: cytosol
Enzyme or catalyst: Ras {active} | PP2A
Inhibited by: RKIP {active} | Akt {active} | 14-3-3
Where:
  Raf-1: family of Homo sapiens ARAF, RAF1, BRAF; Bos taurus BRAF; Caenorhabditis elegans lin-45; Canis lupus familiaris ARAF, RAF1; Drosophila melanogaster Raf; Gallus gallus BRAF, RAF1; Macaca mulatta ARAF, RAF1; Monodelphis domestica F7BRK5; Mus musculus Raf1, Araf; Pan troglodytes BRAF, RAF1; Rattus norvegicus Araf, Raf1
  PP2A: family of Homo sapiens PPP2R5A, PPP2R5E, PPP2CB, PPP2CA, PPP2R5B, PPP2R5C, PPP2R5D; Anopheles gambiae 1279592; Arabidopsis thaliana B'ALPHA, B'ZETA, B'ETA, B'BETA, B'GAMMA, B'THETA, PP2A5, B'DELTA, PP2A2, B'EPSILON, PP2A3; Aspergillus nidulans FGSC A4 pphA; Bos taurus PPP2R5D, PPP2R5B, PPP2R5A, PPP2CA, PPP2CB, PPP2R5E; Branchiostoma floridae LOC118411223, LOC118420616; Caenorhabditis elegans pptr-2, pptr-1; Canis lupus familiaris PPP2R5E, PPP2CB; Danio rerio ppp2cab, ppp2r5cb, ppp2r5eb, ppp2caa, ppp2cb, ppp6c, ppp2r5ea; Dictyostelium discoideum pho2a; Dictyostelium purpureum DICPUDRAFT_91511; Drosophila melanogaster CG32568, mts, wrd; Gallus gallus PPP2R5E, PPP2R5A, PPP2CA; Ixodes scapularis mts; Macaca mulatta PPP2R5A, PPP2R5D, PPP2R5E, PPP2CB, PPP2CA; Monodelphis domestica PPP2R5D, PPP2CA, PPP2CB, PPP2R5A; Mus musculus Ppp2r5b, Ppp2r5a, Ppp2r5e, Ppp2cb, Ppp2r5c, Ppp2ca, Ppp2r5d, Ppp6c; Nematostella vectensis NEMVEDRAFT_v1g195622; Neurospora crassa OR74A NCU03786, pph-1; Ornithorhynchus anatinus PPP2R5E, PPP2R5A; Oryza sativa Japonica Group Os01g0691700, Os03g0844500, Os08g0122000, Os03g0167700, PP2A4, PP2A1; Pan troglodytes H2QRH7, PPP2R5B, PPP2R5E, PPP2R5A, PPP2R5D; Physcomitrium patens LOC112293808, LOC112289126, LOC112277143; Rattus norvegicus Ppp2r5b, Ppp6c, Ppp2cb, Ppp2r5a, Ppp2r5d, Ppp2r5e, Ppp2ca, Ppp2r5c; Saccharomyces cerevisiae S288C RTS1, PPH22, PPH3; Schizosaccharomyces pombe 972h- par2, ppa2, par1; Strongylocentrotus purpuratus LOC580852; Trichoplax adhaerens TRIADDRAFT_63380; Trypanosoma brucei brucei TREU927 Tb11.01.8740
  14-3-3: family of Homo sapiens YWHAZ, YWHAH, SFN, YWHAG, YWHAB, YWHAE, YWHAQ; Anopheles gambiae 1269582, 1282015; Arabidopsis thaliana GRF10, GRF6, GRF13, GRF8, GRF3, GRF5, At1g22290, GRF11, GRF2, GRF9; Aspergillus nidulans FGSC A4 ANIA_04501; Bos taurus YWHAG, YWHAZ, YWHAQ, YWHAE, YWHAB; Caenorhabditis briggsae A0AAE8ZT94; Caenorhabditis elegans par-5, ftt-2; Candida albicans SC5314 BMH1; Canis lupus familiaris YWHAG; Chlamydomonas reinhardtii CHLRE_12g559250v5; Ciona intestinalis F6TNW3; Cryptococcus deneoformans JEC21 CNL03930; Danio rerio ywhaba, ywhae2, ywhag1, ywhae1, ywhag2; Dictyostelium discoideum fttB; Drosophila melanogaster 14-3-3zeta, 14-3-3epsilon; Entamoeba histolytica HM-1:IMSS EHI_025360, EHI_006810, EHI_098280; Eremothecium gossypii ATCC 10895 AGOS_AGR107C; Gallus gallus YWHAH, YWHAE, YWHAG, YWHAZ, YWHAB; Ixodes scapularis 14-3-3epsilon; Macaca mulatta SFN, YWHAG, YWHAZ; Monodelphis domestica YWHAH, F7FRT9, F6TA21, LOC130456421, YWHAG; Mus musculus Ywhab, Sfn, Ywhaz, Ywhae, Ywhag, Ywhaq, Ywhah; Mycosarcoma maydis UMAG_01366; Neurospora crassa OR74A nfh-2; Ornithorhynchus anatinus YWHAZ, YWHAH, SFN; Oryza sativa Japonica Group GF14F, GF14C, GF14A, GF14D, GF14G, GF14B; Pan troglodytes YWHAE, SFN, YWHAQ, YWHAH, YWHAG, YWHAB; Plasmodium falciparum 3D7 14-3-3I; Rattus norvegicus Ywhah, Ywhaz, Ywhae, Ywhag, Ywhaq, Ywhab, Sfnl1; Saccharomyces cerevisiae S288C BMH1, BMH2; Xenopus tropicalis ywhag, ywhab, ywhaz
Followed by: step 22

Reaction 22: State transition
Inputs: MEK1-2
Outputs: MEK1-2 {active}
Compartment: cytosol
Enzyme or catalyst: Raf-1 {active}
Where:
  MEK1-2: family of Homo sapiens MAP2K1, MAP2K2; Arabidopsis thaliana MKK2, MKK6; Bos taurus MAP2K1; Caenorhabditis elegans mek-2; Canis lupus familiaris MAP2K2; Drosophila melanogaster Dsor1; Gallus gallus MAP2K2; Leishmania major MKK2; Macaca mulatta MAP2K1; Monodelphis domestica MAP2K1; Mus musculus Map2k2, Map2k1; Neurospora crassa OR74A mek-2; Oryza sativa Japonica Group MKK1; Pan troglodytes MAP2K1, MAP2K2; Rattus norvegicus Map2k2, Map2k1; Saccharomyces cerevisiae S288C MKK2, MKK1; Schizosaccharomyces pombe 972h- skh1, byr1
Followed by: step 23

Reaction 23: State transition
Inputs: ERK1-2
Outputs: ERK1-2 {active}
Compartment: cytosol
Enzyme or catalyst: MEK1-2 {active}
Where:
  ERK1-2: family of Homo sapiens MAPK1, MAPK3; Arabidopsis thaliana MPK4, MPK9, MPK15, MPK20, MPK19, MPK8, MPK1, MPK16, MPK2, MPK18; Aspergillus nidulans FGSC A4 mpkB; Bos taurus MAPK3; Caenorhabditis elegans mpk-1, mpk-2, F09C12.2; Candida albicans SC5314 CEK1; Canis lupus familiaris A0A8I3NHW4, MAPK1; Chlamydomonas reinhardtii CHLRE_01g010000v5; Danio rerio mapk3, mapk1; Dictyostelium discoideum erkB; Leishmania major Q4QHJ8, LMPK, MPK3; Macaca mulatta MAPK1; Monodelphis domestica F7E823, MAPK3, MAPK1; Mus musculus Mapk3, Mapk1; Mycosarcoma maydis UMAG_03305; Neurospora crassa OR74A mak-2, mak-1; Oryza sativa Japonica Group MPK3, MPK8, MPK5, MPK4; Pan troglodytes MAPK1, MAPK3; Parastagonospora nodorum SN15 A0A7U2HYS4; Plasmodium falciparum 3D7 Q7KQK7; Rattus norvegicus Mapk1, Mapk3; Saccharomyces cerevisiae S288C SMK1, SLT2, FUS3, KSS1, KDX1; Schizosaccharomyces pombe 972h- spm1, spk1; Sclerotinia sclerotiorum 1980 UF-70 SS1G_05445, SS1G_11866; Trypanosoma brucei brucei TREU927 Tb10.61.0250
Followed by: Mitogenesis Differentiation

Participating genes (114): AKT1, AKT2, AKT3, ARAF, AREG, BRAF, BTC, CBL, CBLB, CBLC, DAB2IP, EGF, EGFR, ERBB2, ERBB3, ERBB4, EREG, GAB1, GAB2, GAB3, GRAP, HBEGF, HRAS, MAP2K1, MAP2K2, MAP2K3, MAP2K4, MAP2K6, MAP2K7, MAP3K2, MAP3K3, MAP3K4, MAP3K5, MAPK1, MAPK10, MAPK11, MAPK12, MAPK13, MAPK14, MAPK3, MAPK8, MAPK9, MRAS, NF1, NRAS, NRG1, NRG2, NRG3, PEBP1, PEBP4, PHLDB2, PIK3C2A, PIK3C2B, PIK3C3, PIK3CA, PIK3CB, PIK3CD, PIK3CG, PIK3R5, PLCG1, PLCG2, PPP2CA, PPP2CB, PPP2R5A, PPP2R5B, PPP2R5C, PPP2R5D, PPP2R5E, PRKCA, PRKCB, PRKCD, PRKCE, PRKCG, PRKCH, PRKCI, PRKCQ, PRKCZ, PRKD1, PRKD2, PRKD3, RAC1, RAC2, RAF1, RASA1, RASA2, RASA4, RASA4B, RASAL2, RRAS, RRAS2, SFN, SHC1, SHC2, SHC3, SOS1, SOS2, SPRY1, SPRY2, SPRY3, SPRY4, STAT1, STAT2, STAT3, STAT4, STAT5A, STAT5B, STAT6, TGFA, YWHAB, YWHAE, YWHAG, YWHAH, YWHAQ, YWHAZ